Text mining of the figure suggests these Homo sapiens genes: IL4R, IRF4, EOMES, ITK

Caption: Model depicts the development of conventional vs. innate CD8+ T cells in the thymus. The strength of TCR signaling regulates Eomesodermin expression via the Tec family tyrosine kinase ITK and the transcription factor IRF4. Strong TCR signaling promotes robust activation of ITK, leading to high levels of expression of the transcription factor IRF4. Either in the presence or the absence of IL-4, CD8+ T cells stimulated under these conditions express low levels of Eomesodermin (Eomes). During T-cell development in the thymus, this pathway produces conventional T cells. In contrast, following weak TCR stimulation, ITK activation is modest and cells produce low amounts of IRF4.These conditions, together with IL-4 receptor signaling, promote maximal up-regulation of Eomesodermin, leading to the development of innate CD8+ T cells.
Paper: TCR signaling via Tec kinase ITK and interferon regulatory factor 4 (IRF4) regulates CD8+ T-cell differentiation. Ribhu Nayar, et al. Proc Natl Acad Sci U S A. 2012 Oct 9;109(41):E2794-E2802. PMC3478592, Fig. P1
Pathway figure: Model depicts the development of conventional vs
